MNXR207169: reaction in the MetaNetX namespace

Reaction: FADH2 = FAD + FADH-redox-potential
Not balanced or not checked.
Compounds:
- FADH2 (MNXM1105762; chebi:58307), C27H33N9O15P2, charge -2, SMILES CC1=CC2=C(C=C1C)N(C[C@H](O)[C@H](O)[C@H](O)COP(=O)([O-])OP(=O)([O-])OC[C@H]1O[C@@H](N3C=NC4=C3N=CN=C4N)[C@H](O)[C@@H]1O)C1=C(N2)C(=O)NC(=O)N1
- FAD (MNXM1364149; chebi:57692), C27H33N9O15P2, charge 0, SMILES CC1=CC2=C(C=C1C)N(C[C@H](O)[C@H](O)[C@H](O)COP(=O)(O)OP(=O)(O)OC[C@H]1O[C@@H](N3C=NC4=C3N=CN=C4N)[C@H](O)[C@@H]1O)C1=NC(=O)NC(=O)C1=N2
- FADH-redox-potential (MNXM1581370; vmhM:HC02114)

The same reaction in each source database:
- VMH r1329: Flavin adenine dinucleotide reduced => Flavin adenine dinucleotide oxidized + HC02114
